CEBPD: pathway-derived functional interactions
Reactome functional interaction network. Organism: Homo sapiens.

- CEBPD acts on [expression control] ALOX5AP, C3, CCL5, CFTR, CYP19A1, IL1A, IL1B, IL6, MIA, POU5F1, SFTPD, TNF.
- CEBPD acts on and is inhibited (-) by [activation, inhibition] NFKB1, NR2F2, RELA, TGFB1.
- CEBPD is functionally linked, without direction, to [same complex, shared input] HNRNPK, SMARCA2.
- CEBPD is functionally linked, without direction, to [same reaction] ADIRF, CEBPA, CEBPB, CREB1, EBF1, FOXA1, FOXA3, HNF1A, HNF4A, KLF5, PIM1, RB1, SND1, SPI1, SREBF1, SREBF2, ZNF467, ZNF638.
- CEBPD is inhibited by (-) [inhibition, same reaction] MYB.